N(pros)-(5'-guanosyl-phosphono)-L-histidyl-[RNA ligase] + a 3'-end 3'-phospho-ribonucleotide-RNA + H(+) = a 3'-terminal ribonucleotide 3'-(5'-diphosphoguanosine)-RNA + L-histidyl-[RNA ligase]
Rhea reaction RHEA:68088

Participants:
- N(pros)-(5'-guanosyl-phosphono)-L-histidyl-[RNA ligase]: GENERIC:17425; reactive part N(pros)-(5'-guanosyl-phosphono)-L-histidine residue (CHEBI:176906)
- a 3'-end 3'-phospho-ribonucleotide-RNA: GENERIC:10463; reactive part a 3'-terminal ribonucleotide 3'-phosphate residue (CHEBI:83062)
- H(+) [hydron]: CHEBI:15378; formula H, charge 1; SMILES [H+]
- a 3'-terminal ribonucleotide 3'-(5'-diphosphoguanosine)-RNA: GENERIC:17426; reactive part a 3'-terminal ribonucleotide 3'-(5'-diphosphoguanosine) residue (CHEBI:176907)
- L-histidyl-[RNA ligase]: GENERIC:17427; reactive part L-histidine residue (CHEBI:29979)
Reaction SMILES (left to right): *N[C@@H](CC1=CN(P(=O)([O-])OC[C@H]2O[C@@H](N3/C=N\C4=C3N=C(N)NC4=O)[C@H](O)[C@@H]2O)C=N1)C(*)=O.*[C@@H]1O[C@H](COP(*)(=O)[O-])[C@@H](OP(=O)([O-])[O-])[C@H]1O.[H+]>>*[C@@H]1O[C@H](COP(*)(=O)[O-])[C@@H](OP(=O)([O-])OP(=O)([O-])OC[C@H]2O[C@@H](N3/C=N\C4=C3N=C(N)NC4=O)[C@H](O)[C@@H]2O)[C@H]1O.*N[C@@H](CC1=CNC=N1)C(*)=O
Status: approved, chemically balanced.
Cross-references: EcoCyc RXN-17936; MetaCyc RXN-17936
Comment: RHEA:68088 part of RHEA:68076 RHEA:68088 part of RHEA:68080

Enzymes curated in Swiss-Prot (13 proteins, 13 organisms):
- Caenorhabditis elegans: rtcb-1, RNA-splicing ligase rtcb-1 (P90838; physiological direction left-to-right; experimental; PMID:25366321, PMID:25429148)
- Homo sapiens (Human): RTCB, RNA-splicing ligase RTCB (Q9Y3I0; physiological direction left-to-right; experimental; PMID:24870230, PMID:38493148)
- Bos taurus (Bovine): RTCB, RNA-splicing ligase RTCB (Q5E9T9; physiological direction left-to-right; by similarity)
- Danio rerio (Zebrafish) (Brachydanio rerio): rtcb, RNA-splicing ligase RTCB (Q6NZS4; physiological direction left-to-right; by similarity)
- Drosophila melanogaster (Fruit fly): RtcB, RNA-splicing ligase RtcB (Q9VIW7; physiological direction left-to-right; by similarity)
- Macaca fascicularis (Crab-eating macaque) (Cynomolgus monkey): RTCB, RNA-splicing ligase RTCB (Q4R6X4; physiological direction left-to-right; by similarity)
- Mus musculus (Mouse): Rtcb, RNA-splicing ligase RTCB (Q99LF4; physiological direction left-to-right; by similarity)
- Papio anubis (Olive baboon): RTCB, RNA-splicing ligase RTCB (A9CB42; physiological direction left-to-right; by similarity)
- Plasmodium berghei (strain Anka): RTCB, RNA-splicing ligase RTCB (Q4YUZ9; physiological direction left-to-right; by similarity)
- Plasmodium falciparum (isolate 3D7): RTCB, RNA-splicing ligase RTCB (Q8IIU6; physiological direction left-to-right; by similarity)
- Rattus norvegicus (Rat): Rtcb, RNA-splicing ligase RTCB (Q6AYT3; physiological direction left-to-right; by similarity)
- Sus scrofa (Pig): RTCB, RNA-splicing ligase RTCB (Q19PY3; physiological direction left-to-right; by similarity)
- Xenopus tropicalis (Western clawed frog) (Silurana tropicalis): rtcb, RNA-splicing ligase RTCB (Q561P3; physiological direction left-to-right; by similarity)

Literature: PMID:24218597, PMID:21757685, PMID:26385509, PMID:26858100, PMID:22320833, PMID:21224389, PMID:22045815, PMID:22474365, PMID:22730297
